23S-rRNA-N6-methyladenine1618 (cpd21945) in ModelSEED biochemistry

formula C11H13N5O10P2R2, charge -2; SMILES *OP(=O)([O-])OC[C@H]1O[C@@H](n2cnc3c(NC)ncnc32)[C@H](O)[C@@H]1OP(=O)([O-])O*

Synonyms: 23S-rRNA-N6-m-adenine1618; 23S-rRNA-N6-methyladenine-2030; N6-Methyladenine-U6-snRNA; N6-Methyladenine-containing-mRNAs; a 6-methylaminopurine in mRNA; a 6-methylaminopurine in rRNA; a 6-methylaminopurine1618 in 23S rRNA; a 6-methylaminopurine2030 in 23S rRNA

MetaCyc 23S-rRNA-N6-m-adenine1618, 23S-rRNA-N6-methyladenine-2030, 23S-rRNA-N6-methyladenine1618

Formed in:
- S-Adenosyl-L-methionine + 23S-rRNA-adenine-1618 <=> S-Adenosyl-homocysteine + H+ + 23S-rRNA-N6-methyladenine1618 (rxn21978, EC 2.1.1.181)
- S-Adenosyl-L-methionine + 16S-rRNA-adenine1408 <=> S-Adenosyl-homocysteine + H+ + 23S-rRNA-N6-methyladenine1618 (rxn42603, EC 2.1.1.266, 2.1.1.346)
Consumed in:
- O2 + 2-Oxoglutarate + 23S-rRNA-N6-methyladenine1618 <=> CO2 + Succinate + Formaldehyde + 16S-rRNA-adenine1408 (rxn40667, EC 1.14.11.53)